EC 3.1.2.33: betainyl-CoA thioesterase

Reaction catalysed:
- N,N,N-trimethylglycyl-CoA + H2O = glycine betaine + CoA + H(+)
Comments:
- The enzyme, characterized from the bacterium Pseudomonas aeruginosa, is involved in an L-carnitine degradation pathway.
Class: Hydrolases (EC 3.-.-.-) > Acting on ester bonds (EC 3.1.-.-) > Thiolester hydrolases (EC 3.1.2.-)
Rhea reactions: N,N,N-trimethylglycyl-CoA + H2O = glycine betaine + CoA + H(+) (RHEA:45716)
Pathways recorded on its proteins:
- Amine and polyamine metabolism; carnitine metabolism (5)

Swiss-Prot proteins (5 in 5 organisms):
- Agrobacterium fabrum (strain C58 / ATCC 33970) (Agrobacterium tumefaciens (strain C58)): Atu5344 (Q7D3B2)
- Pseudomonas aeruginosa (strain ATCC 15692 / DSM 22644 / CIP 104116 / JCM 14847 / LMG 12228 / 1C / PRS 101 / PAO1): cdhB (Q9HTH9)
- Rhizobium meliloti (strain 1021) (Ensifer meliloti) (Sinorhizobium meliloti): bcoE-bcoF (Q92NF5)
- Rhizobium sp: Rs-cdh (D7UNT2)
- Ruegeria pomeroyi (strain ATCC 700808 / DSM 15171 / DSS-3) (Silicibacter pomeroyi): SPO1436 (Q5LTH8)
